Drug: Panthenol (USP/INN)
KEGG drug D03726
Also called: DL-Panthenol

[Properties]
  Formula: C9H19NO4
  Exact mass: 205.1314
  Mol weight: 205.25

[Efficacy]
  Supplement (vitamin B5)

[Classification]
  Risk category of Japanese OTC drugs > Third-class OTC drugs > Inorganic and organic chemicals > Panthenol

[Comment]
  Pantothenic acid derivative, Provitamin
  Component of Zentinic (TN)

[Cross-references]
  CAS: 16485-10-2
  PubChem: 17397815
  LigandBox: D03726
  J-GLOBAL: J321.113D
